Causal activity model. Organism: Xenopus laevis.

1. activity of XB-GENE-17338613 [loss-of-function mutant phenotype: PMID 31872467]
   is causally upstream of or within step 8 (camera-type eye development) [histology, loss-of-function mutant phenotype: PMID 31872467]; step 3 (lens development in camera-type eye) [histology, loss-of-function mutant phenotype: PMID 31872467]
   is causally upstream of or within, positive effect (+) visual behavior [cognitive assay phenotypic, loss-of-function mutant phenotype: PMID 31872467]; step 2 (enucleation) [author statement without traceable support: PMID 31872467]
2. enucleation
   occurs in: lens fiber cell (part of lens fiber cell mass) [PMID 31872467]
   part of: lens fiber cell differentiation (part of camera-type eye development) [PMID 31872467]
3. lens development in camera-type eye
   part of: camera-type eye development [PMID 31872467]
4. activity of gja8.L [loss-of-function mutant phenotype: PMID 31872467]
   is causally upstream of or within step 5 (actin filament organization) [loss-of-function mutant phenotype: PMID 31872467]
   is causally upstream of or within, positive effect (+) visual behavior [cognitive assay phenotypic, loss-of-function mutant phenotype: PMID 31872467]; step 6 (enucleation) [4',6-diamidino-2-phenylindole staining, loss-of-function mutant phenotype: PMID 31872467]
5. actin filament organization
   occurs in: lens [PMID 31872467]
   part of: lens development in camera-type eye [PMID 31872467]
6. enucleation
   occurs in: lens fiber cell (part of lens fiber cell mass) [PMID 31872467]
   part of: lens fiber cell differentiation (part of camera-type eye development) [PMID 31872467]
7. activity of pax6.L [loss-of-function mutant phenotype: PMID 31872467]
   is causally upstream of or within, positive effect (+) step 8 (camera-type eye development) [loss-of-function mutant phenotype: PMID 31872467]
8. camera-type eye development
   is causally upstream of, positive effect (+) visual behavior [cognitive assay phenotypic, loss-of-function mutant phenotype: PMID 31872467]

Gene products: XB-GENE-17338613, gja8.L, pax6.L

Model: XB-ART-56586. Modeling ocular lens disease in Xenopus. PMID:31872467